# BAR-BCL2-CASP8 complex

Organism: Homo sapiens

## Subunits
Apoptosis regulator Bcl-2 (BCL2, UniProt P10415). Suppresses apoptosis in a variety of cell systems including factor-dependent lymphohematopoietic and neural cells. Regulates cell death by controlling the mitochondrial membrane permeability. Appears to function in a feedback loop system with caspases. Inhibits caspase activity either by preventing the release of cytochrome c from the mitochondria and/or by binding to the apoptosis-activating factor (APAF-1). May attenuate inflammation by impairing NLRP1-inflammasome activation, hence CASP1 activation and IL1B release (PubMed:17418785).
Bifunctional apoptosis regulator (BFAR, UniProt Q9NZS9). Apoptosis regulator. Has anti-apoptotic activity, both for apoptosis triggered via death-receptors and via mitochondrial factors.
Caspase-8 (CASP8, UniProt Q14790), EC 3.4.22.61. Most upstream protease of the activation cascade of caspases responsible for the TNFRSF6/FAS mediated and TNFRSF1A induced cell death. Binding to the adapter molecule FADD recruits it to either receptor. The resulting aggregate called death-inducing signaling complex (DISC) performs CASP8 proteolytic activation. The active dimeric enzyme is then liberated from the DISC and free to activate downstream apoptotic proteases. Proteolytic fragments of the N-terminal propeptide (termed CAP3, CAP5 and CAP6) are likely retained in the DISC. Cleaves and activates CASP3, CASP4, CASP6, CASP7, CASP9 and CASP10. May participate in the GZMB apoptotic pathways. Cleaves ADPRT. Hydrolyzes the small-molecule substrate, Ac-Asp-Glu-Val-Asp-|-AMC. Likely target for the cowpox virus CRMA death inhibitory protein. Isoform 5, isoform 6, isoform 7 and isoform 8 lack the catalytic site and may interfere with the pro-apoptotic activity of the complex.